sorbitol degradation I
Source: HumanCyc, through Pathway Commons. Organism: Homo sapiens.
Genes (1): SORD
Small molecules (4): D-glucitol; beta-D-fructofuranose; beta-D-fructofuranose 6-phosphate(2-); keto-D-fructose
The pairs below are inferred automatically from reactions and complexes. Any citations are for those, not for the pair itself.

Relations between its molecules:
- D-glucitol is consumed under control of SORD [PMID 2691249, 6870831, 12962626, 14401391, 14965227, 32367058].
- D-glucitol is used to produce keto-D-fructose [PMID 2691249, 6870831, 12962626, 14401391].
- beta-D-fructofuranose is used to produce beta-D-fructofuranose 6-phosphate(2-).
- keto-D-fructose is used to produce beta-D-fructofuranose.
- SORD controls production of keto-D-fructose [PMID 2691249, 6870831, 12962626, 14401391].